Organism: Homo sapiens
Source: CORUM
Cell line: COS-7 cells
Purification: two hybrid; coimmunoprecipitation; gst pull down
Reference: PMID 19535787

Subunits (2):
- SPAG11B (sperm associated antigen 11B): Sperm-associated antigen 11B
- TPSAB1 (tryptase alpha/beta 1): Tryptase alpha/beta-1

Complex: SPAG11B-TPSAB1 complex
SPAG11B acts as a substrate for TPSAB1 and as a potent competitive inhibitor of TPSAB1 activity.
Functions: regulation of proteolysis
